Ligand: 20-Hydroxyeicosatetraenoic acid
Organism: Homo sapiens

Receptors in cell-cell communication lists:
- TRPC6 (Short transient receptor potential channel 6): listed by MetaLinksDB; metabolite activation